Reaction: dimethyl sulfide (MNXM444) + menaquinone-2 (MNXM89812) + H2O (WATER) = Menaquinol (MNXM736186) + dimethyl sulfoxide (MNXM745)
Mass and charge balanced.
Compounds:
- dimethyl sulfide (MNXM444; chebi:17437), C2H6S, charge 0, SMILES CSC
- menaquinone-2 (MNXM89812; metacycM:CPD-9730), C21H24O2, charge 0, SMILES CC(C)=CCC/C(C)=C/CC1=C(C)C(=O)C2=C(C=CC=C2)C1=O
- H2O (WATER; mnx:WATER), H2O, charge 0, SMILES [H]O[H]
- Menaquinol (MNXM736186; sabiorkM:8175), C21H26O2, charge 0, SMILES CC(C)=CCC/C(C)=C/CC1=C(O)C2=CC=CC=C2C(O)=C1C
- dimethyl sulfoxide (MNXM745; chebi:28262), C2H6OS, charge 0, SMILES CS(C)=O

The same reaction in each source database:
- ModelSEED: H2O + Methyl sulfide + mql7 = DMSO + Menaquinol

Names: dimethyl sulfide:menaquinone oxidoreductase; R09501; respiratory dimethylsulfoxide reductase
EC numbers: 1.8.5.3 (respiratory dimethylsulfoxide reductase)
Source identifiers: ModelSEED rxn16343
MetaNetX MNXR173732
